# RXRalpha-TRalpha nuclear hormone receptor complex
Organism: Mus musculus
Complex Portal accession: CPX-713
Also called: NR2B1-NR1A1 complex; Thyroid hormone receptor complex
Assembly: Heterodimer

Member of the nuclear receptor family of ligand-regulated transcription factor complexes controlling the expression of numerous genes with a role in cellular differentiation, proliferation and apoptosis. Thyroid hormone receptors (TRs) regulate gene expression in response to thyroid hormone, predominantly triiodothyronine, T3. Thyroid hormones are essential for early development and also for metabolic balance. The 9-cis retinoic acid receptor (retinoid X receptor, RXR) is an important member of the nuclear receptor family because it forms heterodimers with many other receptors, including the all-trans retinoic acid receptor (RAR). Receptors bind to T3 response elements (TREs) via their DNA-binding domains (DBD) and contain a C-terminal ligand-binding domain (LBD) that binds the hormone. Unliganded receptor generally represses basal transcription. Rxra-Thra is a non-permissive receptor that cannot be activated by an RXR agonist but only by an agonist of the dominant partner receptor, Thra. Binding of Thra induces a conformation changes which allosterically silences RXR. Upon ligand binding, the LBD undergoes a conformational change that results in the release of corepressors, the recruitment of coactivators, and the activation of transcription. Several alternative splice product of Thra, for example variant alpha-2 (P63058-1), have alternative carboxyl-terminal domains, therefore are not capable of binding T3. Thra alpha-2 is not a functional TR but may act as an inhibitor of thyroid hormone action.

Properties: All RXR heterodimers cooperatively bind response elements composed of two hexameric half-sites arranged in a direct repeat configuration with characteristic inter-half-site spacings of 1-5 base-pairs (known as DR1-DR5, respectively), giving the complex specificity for a 12-mer motif. DR motifs are asymmetric and can be read in one direction only. RXR-TR complexes preferentially bind DR4 and may also bind to inverted repeats. RXR and partner nuclear receptors first dimerize, then bind to the DNA which involves polar functional groups in the minor grooves of DNA, as well as a well-ordered hydration spine associating with the DNA structure. A minor groove compression at the protein-protein junction is also electrostatically favorable. The structure of TR-T3 within TR-T3:RXR-9-cis retinoic acid is in a relative state of disorder and the observed kinetics of binding show that T3 dissociates more rapidly from TR-T3:RXR-9-cis retinoic acid than from TR-T3:RXR. It is proposed that 9-cis retinoic acid functions as an allosteric repressor of TR:RXR transactivation by stimulating conformational changes within the complex.

Gene Ontology: positive regulation of transcription from RNA polymerase II promoter (GO:0045944); mRNA transcription from RNA polymerase II promoter (GO:0042789); sequence-specific DNA binding (GO:0043565); retinoic acid-responsive element binding (GO:0044323); thyroid hormone binding (GO:0070324); RNA polymerase II transcription factor complex (GO:0090575); positive regulation of thyroid hormone mediated signaling pathway (GO:0002157); DNA-binding transcription factor activity, RNA polymerase II-specific (GO:0000981)

Components:
- Rxra (Retinoic acid receptor RXR-alpha, UniProt P28700), 1 copy
- Thra (Thyroid hormone receptor alpha, UniProt P63058-2), 1 copy

Ligands: triiodothyronine (CHEBI:28774); L-thyroxine (CHEBI:18332)
Evidence: physical interaction evidence used in manual assertion (ECO:0000353); intact:EBI-6935359
References: PMID 16936638, PMID 21804933